HSPA9: innate immunity interactions
Curated in InnateDB. Organism: Homo sapiens.

- ADRB2 physically associates with HSPA9 (physical association). coimmunoprecipitation, epithelial cell, embryonic kidney cell line, PMID 23798571